Reaction class: C1x-C8x:*-*:C1y+C5x-C8y+C8y; C1y-C8y:*-*:C1x+C8y+O2x-C8x+C8y+O2x
KEGG reaction class RC00717 (atom-type changes at the reaction centre, the different atoms and the matched atoms)

## Substrate-product pairs
- Naringenin / Apigenin
- Flavanone / Flavone
- Vitexin / 8-C-Glucosylnaringenin
- Luteolin / Eriodictyol
- Pentahydroxyflavanone / Tricetin
- Liquiritigenin / 7,4'-Dihydroxyflavone
- Pinocembrin / Chrysin

## Reactions
- Naringenin + 2-Oxoglutarate + Oxygen <=> Apigenin + Succinate + CO2 + H2O (R02445)
- Eriodictyol + 2-Oxoglutarate + Oxygen <=> Luteolin + Succinate + CO2 + H2O (R03590)
- Pentahydroxyflavanone + 2-Oxoglutarate + Oxygen <=> Tricetin + Succinate + CO2 + H2O (R06551)
- Flavanone + 2-Oxoglutarate + Oxygen <=> Flavone + Succinate + CO2 + H2O (R07367)
- Liquiritigenin + 2-Oxoglutarate + Oxygen <=> 7,4'-Dihydroxyflavone + Succinate + CO2 + H2O (R07712)
- Pinocembrin + 2-Oxoglutarate + Oxygen <=> Chrysin + Succinate + CO2 + H2O (R08081)
- 8-C-Glucosylnaringenin <=> Vitexin (R08130)
- Flavanone + [Reduced NADPH---hemoprotein reductase] + Oxygen <=> Flavone + [Oxidized NADPH---hemoprotein reductase] + 2 H2O (R12276)
- Liquiritigenin + [Reduced NADPH---hemoprotein reductase] + Oxygen <=> 7,4'-Dihydroxyflavone + [Oxidized NADPH---hemoprotein reductase] + 2 H2O (R12277)
- Naringenin + [Reduced NADPH---hemoprotein reductase] + Oxygen <=> Apigenin + [Oxidized NADPH---hemoprotein reductase] + 2 H2O (R12278)
- Eriodictyol + [Reduced NADPH---hemoprotein reductase] + Oxygen <=> Luteolin + [Oxidized NADPH---hemoprotein reductase] + 2 H2O (R12279)
- Apigenin <=> Naringenin (R13066)
- Luteolin <=> Eriodictyol (R13069)

## Pathways
- Flavonoid biosynthesis (rn00941)
- Isoflavonoid biosynthesis (rn00943)
- Degradation of flavonoids (rn00946)
- Metabolic pathways (rn01100)
- Biosynthesis of secondary metabolites (rn01110)

## Orthologs
- flavone synthase I [EC:1.14.20.5] (K13077)
- flavone synthase II [EC:1.14.19.76] (K23179)
- flavone synthase II [EC:1.14.19.76] (K23180)
- flavone/flavonol reductase (K26176)
